Organism: Homo sapiens
Assembly: Homotrimer.

Components:
1. COL13A1 (Collagen alpha-1(XIII) chain, UniProt Q5TAT6), 3 copies

Evidence: biological system reconstruction evidence based on inference from background scientific knowledge used in manual assertion (ECO:0005547)
References: PMID 1916105, PMID 17876790

Complex: Collagen type XIII trimer
Complex Portal accession: CPX-1754
Also called: Type XIII collagen

Nonfibrillar collagen that has been detected at low levels in all connective tissue-producing cells so may serve a general function in connective tissues. Collagen XIII contains a transmembrane domain and the protein has been localized to the plasma membrane. Binds heparin.

Properties: Triple-helices consisting of about 1000 amino acids per chain forming a coiled coil structure. Each polypeptide forms a left-handed helix in which every third residue, glycine, comes into the centre of the superhelix.

Gene Ontology: heparin binding (GO:0008201); collagen type XIII trimer (GO:0005600); extracellular matrix structural constituent (GO:0005201)